Compound: Cytochrome c L-lysine
KEGG compound C03105

## Properties
- Formula: C7H13N3O2R2

## Reactions
- S-Adenosyl-L-methionine + Cytochrome c L-lysine <=> S-Adenosyl-L-homocysteine + Cytochrome c N6-methyl-L-lysine (R04145, EC 2.1.1.59)

## Comment
- Generic compound in reaction hierarchy

## Cross-references
- PubChem: 6001
